# TULP1
Organism: Homo sapiens
Protein name: Tubby-related protein 1

Receptors in cell-cell communication lists:
- TYRO3 (Tyrosine-protein kinase receptor TYRO3): listed by CellChatDB v2, CellPhoneDB v5, ConnectomeDB2025, OmniPath ligrecextra; TULP signalling; secreted signaling; ligand-receptor; PMID 20978472
- AXL (Tyrosine-protein kinase receptor UFO): listed by CellChatDB v2, ConnectomeDB2025; TULP signalling; secreted signaling; PMID 20978473, 20978472
- MERTK (Tyrosine-protein kinase Mer): listed by CellChatDB v2, ConnectomeDB2025; TULP signalling; secreted signaling; inferred from the human pair; PMID 20978474, 20978472